Modeling and Optimization of a Molecular Biocontroller for the Regulation of Complex Metabolic Pathways
Modeling and Optimization of a Molecular Biocontroller for the Regulation of Complex Metabolic Pathways. Yadira Boada, et al. Front Mol Biosci. 2022;9:801032. PMC9001882, F3

Dynamic pathway regulation scheme for the naringenin pathway. The target metabolite naringenin is produced from L-tyrosine in four enzymatic steps, including a merging step catalysed by the enzyme naringenin chalcone synthase (CHS) which incorporates the secondary metabolite malonyl-CoA. The production level of naringenin is readout using a metabolic extended TF-based biosensor through the downstream metabolite kaempferol. This is sensed using the QdoR TF-based biosensor and feeds back to an antithetic biomolecular controller. The controller can be activated upstream by means of the external inducer AHL. Its actuating signal overdrives the basal constitutive expression of the CHS enzyme in the pathway in order to compensate for malonyl-CoA depletion.
